CD44 Mediates Oral Squamous Cell Carcinoma-Promoting Activity of MRE11 via AKT Signaling
CD44 Mediates Oral Squamous Cell Carcinoma-Promoting Activity of MRE11 via AKT Signaling. Shyng-Shiou F. Yuan, et al. J Pers Med. 2022 May;12(5):841. PMC9144890, F5

Schematic diagram for the MRE11-CD44-AKT pathway in OSCC cells. The results of the current study suggest that the CD44-associated AKT pathway may crucially mediate the MRE11-promoted malignant behaviors of OSCC cells, such as tumorsphere growth and cell migration ability.

Possible Homo sapiens genes, matched automatically to the figure's text: MRE11, CD44, MB
